Guanabenz
Mus musculus, Comparative Toxicogenomics Database, MeSH D006143

Guanabenz results in increased activity of protein:
- Taar1 (PMID 19725810)

Interactions in context:
- Guanabenz inhibits the reaction [Acetaminophen results in increased cleavage of ATF6 protein] (PMID 31524377)
- Guanabenz inhibits the reaction [Acetaminophen results in increased expression of DDIT3 protein] (PMID 31524377)
- Guanabenz inhibits the reaction [Acetaminophen results in decreased phosphorylation of EIF2S1 protein] (PMID 31524377)
- GNAI1 affects the susceptibility to Guanabenz (PMID 15207363)
- GNAI3 affects the susceptibility to Guanabenz (PMID 15207363)
- GNAO1 affects the susceptibility to Guanabenz (PMID 15207363)
- Guanabenz inhibits the reaction [Acetaminophen results in increased activity of GPT protein] (PMID 31524377)
- Guanabenz inhibits the reaction [Acetaminophen results in increased expression of HSPA5 protein] (PMID 31524377)
- [Guanabenz results in increased activity of TAAR1 protein] which results in increased abundance of Cyclic AMP (PMID 19725810)

Effects on cell and tissue processes:
- Guanabenz promotes the reaction [Acetaminophen results in decreased behavioral response to pain], in Tail (PMID 31524377)
- Guanabenz results in decreased behavioral response to pain, in Tail (PMID 31524377)
- Guanabenz inhibits the reaction [Acetaminophen results in decreased glutathione biosynthetic process], in Liver (PMID 31524377)
- Guanabenz inhibits the reaction [[Acetaminophen results in increased lipid catabolic process] which results in increased abundance of Malondialdehyde], in Liver (PMID 31524377)
- Guanabenz inhibits the reaction [imeglimin inhibits the reaction [Thapsigargin results in increased positive regulation of type B pancreatic cell apoptotic process]], in Insulin-Secreting Cells (PMID 34588186)
- Guanabenz results in decreased response to paracetamol, in Liver (PMID 31524377)
- [Guanabenz results in decreased response to paracetamol] which results in decreased activity of GPT protein, in Liver (PMID 31524377)
- [Guanabenz results in decreased response to paracetamol] which results in decreased expression of DDIT3 protein, in Liver (PMID 31524377)
- [Guanabenz results in decreased response to paracetamol] which results in decreased expression of HSPA5 protein, in Liver (PMID 31524377)
- [Guanabenz results in decreased response to paracetamol] which results in increased abundance of 3-methoxyacetaminophen, in Plasma (PMID 31524377)
- [Guanabenz results in decreased response to paracetamol] which results in increased abundance of acetaminophen cysteine, in Plasma (PMID 31524377)
- [Guanabenz results in decreased response to paracetamol] which results in increased abundance of acetaminophen glucuronide, in Plasma (PMID 31524377)
- [Guanabenz results in decreased response to paracetamol] which results in increased abundance of Acetaminophen metabolite, in Plasma (PMID 31524377)
- [Guanabenz results in decreased response to paracetamol] which results in increased phosphorylation of EIF2S1 protein, in Liver (PMID 31524377)
